Menaquinone and Phylloquinone Biosynthesis (SEED subsystem)

A scenario is the conversion of a defined substrate into a defined product. Each reaction list is pooled over the scenarios named above it and their alternative paths, so a single conversion may use only some of its reactions.

Scenarios: Chorismate to Menaquinone; Chorismate to Phylloquinone
  Chorismate <=> Isochorismate (EC 5.4.4.2, 5.4.99.6)
  2-Oxoglutarate + H+ + Isochorismate <=> CO2 + 2-Succinyl-5-enolpyruvyl-6-hydroxy-3-cyclohexene-1-carboxylate (EC 2.2.1.9)
  2-Succinyl-5-enolpyruvyl-6-hydroxy-3-cyclohexene-1-carboxylate => Pyruvate + SHCHC (EC 4.2.99.20)
  SHCHC => H2O + Succinylbenzoate (EC 4.2.1.113)
  ATP + CoA + Succinylbenzoate <=> PPi + AMP + Succinylbenzoyl-CoA (EC 6.2.1.26)
  H+ + Succinylbenzoyl-CoA => H2O + 1,4-Dihydroxy-2-naphthoyl-CoA (EC 4.1.3.36)
  H2O + 1,4-Dihydroxy-2-naphthoyl-CoA => CoA + H+ + 1-4-Dihydroxy-2-naphthoate (EC 3.1.2.28)
  1-4-Dihydroxy-2-naphthoate + Phytyl diphosphate => CO2 + PPi + H+ + Demethylphylloquinone (EC 2.5.1.-)
  S-Adenosyl-L-methionine + Demethylphylloquinone <=> S-Adenosyl-homocysteine + H+ + Vitamin K1 (EC 2.1.1.163)
  S-Adenosyl-L-methionine + 2dmmq7 <=> S-Adenosyl-homocysteine + H+ + mql7 (EC 2.1.1.163)
  1-4-Dihydroxy-2-naphthoate + Farnesylfarnesylgeraniol <=> CO2 + PPi + 2dmmq7 (EC 2.5.1.74)